Kinetic measurements of one enzymatic reaction
Homo sapiens: L-xylulose reductase (EC 1.1.1.10), DCXR (Q7Z4W1). Source: Molecular characterization of mammalian dicarbonyl/L-xylulose reductase and its localization in kidney (PMID 11882650).
  - forward direction; tissue kidney; recombinant; pH 7, 25 °C; Km(Methylglyoxal) 0.0025 M, kcat 0.57 s^-1, kcat/Km(Methylglyoxal) 230 M^-1 s^-1
Mesocricetus auratus: L-xylulose reductase (EC 1.1.1.10), DCXR (Q91XV4). Source: Molecular characterization of mammalian dicarbonyl/L-xylulose reductase and its localization in kidney (PMID 11882650).
  - forward direction; tissue kidney; recombinant; pH 7, 25 °C; kcat/Km(Methylglyoxal) 3100 M^-1 s^-1, kcat 6.9 s^-1, Km(Methylglyoxal) 0.0022 M
  - forward direction; tissue kidney; recombinant; pH 7, 25 °C; Km(Methylglyoxal) 0.0043 M, kcat 8.7 s^-1, kcat/Km(Methylglyoxal) 2000 M^-1 s^-1
Mus musculus: L-xylulose reductase (EC 1.1.1.10), Dcxr (Q91X52). Source: Molecular characterization of mammalian dicarbonyl/L-xylulose reductase and its localization in kidney (PMID 11882650).
  - forward direction; tissue kidney; recombinant; pH 7, 25 °C; kcat 11 s^-1, Km(Methylglyoxal) 0.0081 M, kcat/Km(Methylglyoxal) 1400 M^-1 s^-1
Rattus norvegicus: L-xylulose reductase (EC 1.1.1.10), Dcxr (Q920P0). Source: Molecular characterization of mammalian dicarbonyl/L-xylulose reductase and its localization in kidney (PMID 11882650).
  - forward direction; tissue kidney; recombinant; pH 7, 25 °C; Km(Methylglyoxal) 0.0077 M, kcat/Km(Methylglyoxal) 720 M^-1 s^-1, kcat 5.6 s^-1

Reaction: NADP+ + Methylglyoxal <-> Unknown + H+ + NADPH (SABIO-RK)